Organism: Mus musculus

Receptors in cell-cell communication lists:
- Lair1 (Leukocyte-associated immunoglobulin-like receptor 1): listed by LIANA mouse consensus

Ligand: Lilrb4